MNXR146831: long-chain-alcohol:oxygen oxidoreductase

Reaction: 2 an n-alkanal + 2 H2O = 2 Long-chain alcohol + O2
Not balanced or not checked.
Compounds:
- an n-alkanal (MNXM726972; chebi:12834), C3H5O*, charge 0, SMILES [*]CCC=O
- H2O (WATER; mnx:WATER), H2O, charge 0, SMILES [H]O[H]
- Long-chain alcohol (MNXM731261; keggC:C00339), CH3O*, charge 0, SMILES [*]CO
- O2 (MNXM735438; chebi:15379), O2, charge 0, SMILES O=O
EC numbers: 1.1.3.20 (long-chain-alcohol oxidase)

The same reaction in each source database:
- KEGG R00041 (long-chain-alcohol:oxygen oxidoreductase): 2 Long-chain alcohol + Oxygen <=> 2 Long-chain aldehyde + 2 H2O
